Organism: Homo sapiens

Complexes listed under this subunit:
- [this subunit] x2 [PDB; PDB:7s1u, PDB:7s1o]
- CTC1, TEN1, STN1, [this subunit] [PDB; PDB:8soj]
- CTC1, TEN1, ACD, STN1, [this subunit] [PDB; PDB:8sok]
- [this subunit]/ACD: ACD x4, [this subunit] x4 [PDB, SIGNOR; PDB:5un7, PDB:5h65, PDB:7s1t]

Subunit: POT1